Organism: Pseudomonas aeruginosa PAO1
Location: Cytoplasmic
General function: response to stimulus, oxidation-reduction process, pyoverdine biosynthetic process, pyoverdine biosynthetic process

Protein: L-ornithine N5-oxygenase (pvdA, PA2386)